One subsystem of Curated model of A. baumannii ATCC 19606 (BioModels MODEL2406250008), a genome-scale metabolic model of Acinetobacter baumannii ATCC 19606 = CIP 70.34 = JCM 6841: 1 reaction and 1 gene.

- H2O + Estrone 3-sulfate <=> Sulfate + Estrone in the cytoplasm. Estrone 3-sulfate sulfohydrolase (EC 3.1.6.1), encoded by PROKKA_00240.

Subsystem: Steroid hormone biosynthesis